Pathway figure: New Blue Donor–Acceptor Pechmann Dyes: Synthesis, Spectroscopic, Electrochemical, and Computational Studies
Paper: New Blue Donor–Acceptor Pechmann Dyes: Synthesis, Spectroscopic, Electrochemical, and Computational Studies. Alessio Dessì, et al. ACS Omega. 2019 Apr 30;4(4):7614-7627. PMC6648098, Scheme 1

Caption: . Synthetic Pathway for the Preparation of the Pechmann Scaffold.
